Purb (MGI:MGI:1338779)
Organism: Mus musculus
Type: Gene Ontology causal activity model

Annotated activities:
- Purb has DNA-binding transcription factor activity [direct assay: PMID 15282343]
- Purb has RNA binding [direct assay: PMID 23723417]
- Purb has SMAD binding [direct assay: PMID 15282343]
- Purb has double-stranded DNA binding [direct assay: PMID 15282343]
- Purb acts causally upstream of or within negative regulation of transcription by RNA polymerase II [genetic interaction: PMID 23723417]
- Purb acts causally upstream of or within negative regulation of DNA-templated transcription [direct assay: PMID 15282343]
- Purb has protein binding; input Smad2 [physical interaction: PMID 15282343]
- Purb has protein binding; input Smad3 [physical interaction: PMID 15282343]
- Purb has protein binding; input Sp1 [physical interaction: PMID 15282343]
- Purb has protein binding; input Smad4 [physical interaction: PMID 15282343]
Other statements:
- Purb (located in nucleus) [direct assay: PMID 15282343]